Organism: Escherichia coli K-12
EC: 4.1.3.36
Copies in the complex: 6

Reactions catalysed:
2-Succinylbenzoyl-CoA + Hydrogen Ion => Water + 1,4-dihydroxy-2-naphthoyl-CoA

Function:
Involved in catalytic activity. Converts o-succinylbenzoyl-CoA (OSB-CoA) to 1,4- dihydroxy-2-naphthoyl-CoA (DHNA-CoA).

Enzyme or complex: 1,4-dihydroxy-2-naphthoyl-CoA synthase (Naphthoate synthase, menB, UniProt P0ABU0)